# stimulated by retinoic acid gene 8 protein
KEGG ortholog K29223
Symbol: STRA8
